A mathematical model

Component C2
  values: C2 = 0.001 millimolar
  d(C2)/dtime = k6 * M + k9 * CP - k8 * P * C2
Component CP
  values: CP = 0.001 millimolar
  d(CP)/dtime = k8 * P * C2 - (k9 * CP + k3 * CP * Y)
Component pM
  values: pM = 0.001 millimolar
  d(pM)/dtime = k3 * CP * Y + k5 * P * M - pM * F
Component M
  values: M = 0.001 millimolar
  d(M)/dtime = pM * F - (k5 * P * M + k6 * M)
Component Y
  values: Y = 0.001 millimolar
  d(Y)/dtime = aa * k1 - (k3 * CP * Y + k2 * Y)
Component YP
  values: YP = 0.001 millimolar
  d(YP)/dtime = k6 * M - k7 * YP
Component reaction_constants
  values: k2 = 0 first order rate constant, k4 = 180 first order rate constant, k6 = 1 first order rate constant, k7 = 0.6 first order rate constant, k9 = 100 first order rate constant, aa = 1 millimolar, P = 1 millimolar, k4_ = 0.018 first order rate constant
  CT = C2 + CP + pM + M
  YT = Y + YP + pM + M
  YT_CT = YT / CT
  M_CT = M / CT
  k1 = 0.015 * CT / aa
  k3 = 200 / CT
  F = k4_ + k4 * (M / CT)^2
  k5 = 0 / P
  k8 = k9 / P

This is Modelling the Cell Division Cycle: cdc2 and Cyclin Interactions (CellML model, repository ModelEngineering/ExplorerSB).

Publication: PMID 1831270

This CellML version of the model has been checked in COR and OpenCell and the model runs to replicate the results in the original published paper. The units have been checked and are consistent.
ABSTRACT: The proteins cdc2 and cyclin form a heterodimer (maturation promoting factor) that controls the major events of the cell cycle. A mathematical model for the interactions of cdc2 and cyclin is constructed. Simulation and analysis of the model show that the control system can operate in three modes: as a steady state with high maturation promoting factor activity, as a spontaneous oscillator, or as an excitable switch. We associate the steady state with metaphase arrest in unfertilized eggs, the spontaneous oscillations with rapid division cycles in early embryos, and the excitable switch with growth-controlled division cycles typical of nonembryonic cells.
The original paper reference is cited below:
Modeling the cell division cycle: cdc2 and cyclin interactions, John J. Tyson, 1991, Proceedings of the National Academy of Sciences, 88, 7328-7332. PubMed ID: 1831270